SAICAR(4-) (Homo sapiens): relations recorded in Recon X
The pairs below are inferred automatically from reactions and complexes. Any citations are for those, not for the pair itself.

SAICAR(4-) is produced from 5-amino-1-(5-phosphonato-D-ribosyl)imidazole-4-carboxylate; L-aspartate(1-) [PMID 2183217, 17224163, 18388293].
SAICAR(4-) is used to produce 5-amino-1-(5-phospho-D-ribosyl)imidazole-4-carboxamide(2-) [PMID 1302001, 2004782, 8366112, 10958654, 18388293]; 5-amino-1-(5-phosphonato-D-ribosyl)imidazole-4-carboxylate; ATP(4-); L-aspartate(1-); fumarate(2-) [PMID 1302001, 2004782, 8366112, 10958654, 18388293].
SAICAR(4-) reacts with ADP; hydrogenphosphate.